Organism: Homo sapiens

Regulation collected from pathway and interaction resources:
1. Binding partners, no direction known: KRTAP4-12 [HPRD, SPIKE; PMID 16189514, 17145710]; MDFI [HPRD, HuRI, IntAct, SPIKE; PMID 16189514, 25416956, 32296183, 17145710]; MTUS2 [HuRI, IntAct; PMID 21516116, 25416956]; TRAF1 [HuRI, IntAct; PMID 25416956, 32296183]; USHBP1 [HuRI, IntAct; PMID 25416956, 32296183]

Intercellular roles and location: intracellular

Target: CCDC116
Identifier: Q8IYX3
Protein name: Coiled-coil domain-containing protein 116